Git2 (MGI:MGI:1347053)
Organism: Mus musculus
Type: Gene Ontology causal activity model

Annotated activities:
- Git2 acts causally upstream of or within behavioral response to pain [mutant phenotype: PMID 23870131]
- Git2 has protein-containing complex binding; input Nck2 [physical interaction: PMID 17310244]
- Git2 has protein-containing complex binding; input Git1 [physical interaction: PMID 17310244]